Organism: Saccharomyces cerevisiae S288C
Source: Gene Ontology annotations (SGD)

Targets (1):
- HOF1 (S000004635), formin-binding protein HOF1: target of protein serine/threonine kinase activity, direct assay, PMID 21498574

Protein: DBF2
Regulator gene: S000003324, serine/threonine-protein kinase DBF2
